Organism: Homo sapiens

Steps (the source gives no order; links and order are inferred where one step's product is used by another):

1. Gene expression
Product: SLUG (SNAI2)
Takes place in: nucleus
Positive regulators: the process Ionizing Radiation | p53 (tetramer) {form 2}
Where:
  p53 (tetramer) {form 2} = complex of 4 p53 (TP53)
PMID: 16286009
Leads to: step 2, step 3

2. Gene expression
Product: PUMA (BBC3)
Positive regulators: SP1 [nucleus] | p53 (tetramer) {form 6} [nucleus] | GCN5-L/ADA2B/TAF9 [nucleus]
Inhibited by: SLUG (SNAI2) [nucleus] | p53 (tetramer) {form 8} [nucleus]
Where:
  p53 (tetramer) {form 6} = complex of 4 p53 (TP53) {N-acetylated L-lysine at 120, methylated L-lysine at 372}
  GCN5-L/ADA2B/TAF9 = complex of ADA2B (TADA2B), TAF9, GCN5-L (KAT2A)
  p53 (tetramer) {form 8} = complex of 4 p53 (TP53) {methylated L-lysine at 382}
PMID: 16286009, 11463392, 18250150, 15790310, 17707234, 17189187, 17189186
Leads to: step 5

3. Gene expression
Product: PUMA (BBC3)
Positive regulators: SP1 [nucleus] | p53 (tetramer) {form 7} [nucleus] | GCN5-L/ADA2B/TAF9 [nucleus]
Inhibited by: SLUG (SNAI2) [nucleus] | p53 (tetramer) {form 8} [nucleus]
Where:
  p53 (tetramer) {form 7} = complex of 4 p53 (TP53) {methylated L-arginine at 333, methylated L-arginine at 335, methylated L-arginine at 337}
PMID: 17719541, 11463392, 19011621, 18250150, 15790310, 17707234
Leads to: step 5

4. Complex assembly
Reaction: p53 (TP53) + BCL2 subfamily → p53/BCL2 subfamily
Takes place in: mitochondrion
Where:
  BCL2 subfamily = any of BCL2, MCL1, BCL2L2, BCL2A1, BCL-X(L) (BCL2L1)
  p53/BCL2 subfamily = complex of p53 (TP53), BCL2 subfamily
PMID: 17268548, 12667443
Leads to: step 5

5.
Reaction: p53/BCL2 subfamily [mitochondrion] + PUMA (BBC3) → PUMA/BCL2 subfamily [mitochondrion] + p53 (TP53) {active} [mitochondrion]
Positive regulators: the process DNA damage
Where:
  PUMA/BCL2 subfamily = complex of BCL2 subfamily, PUMA (BBC3)
PMID: 16151013
Leads to: step 9

6. Gene expression
Product: BAX
Positive regulators: p53 (tetramer) {form 6} [nucleus] | POU4F2 | SP1 [nucleus]
Inhibited by: POU4F1 [nucleus]
PMID: 11850816, 15598651, 17145718, 11278953, 17189187
Leads to: step 9

7. Gene expression
Product: BAX
Positive regulators: SP1 [nucleus] | ASPP | p53 (tetramer) {form 6} [nucleus]
Inhibited by: POU4F1 [nucleus]
Where:
  ASPP = any of ASPP1 (PPP1R13B), ASPP2 (TP53BP2)
PMID: 11850816, 15598651, 11684014, 11278953, 17189187
Leads to: step 9

8. Gene expression
Product: BAX
Positive regulators: p53 (tetramer) {form 6} [nucleus] | Cbp/p300/JMY [nucleus] | SP1 [nucleus]
Inhibited by: POU4F1 [nucleus]
Where:
  Cbp/p300/JMY = complex of JMY, Cbp/p300
  Cbp/p300 = any of p300 (EP300), CBP (CREBBP)
PMID: 10518217, 11850816, 15598651, 11278953, 17189187
Leads to: step 9

9.
Reaction: BAX → BAX {active}
Catalyst: p53 (TP53) {active} [mitochondrion]
PMID: 14963330
Leads to: activation of caspase activity by cytochrome c

10. Complex assembly
Reaction: p53 (tetramer) {form 2} [nucleus] + SP1 → p53 (tetramer)/SP1 [nucleus]
Where:
  p53 (tetramer)/SP1 = complex of 4 p53 (TP53), SP1
PMID: 15710382
Leads to: step 11

11. Gene expression
Product: Cyclin B1 (CCNB1)
Positive regulators: SP1 [nucleus]
Inhibited by: p53 (tetramer)/SP1 [nucleus]
PMID: 15710382

12.
Reaction: BAK/MCL1 + p53 (TP53) → MCL1 + BAK/FOXC1
Takes place in: mitochondrion
Where:
  BAK/MCL1 = complex of BAK (BAK1), MCL1
  BAK/FOXC1 = complex of p53 (TP53), BAK (BAK1)
PMID: 15077116
Leads to: activation of caspase activity by cytochrome c

13.
Reaction: p53 (tetramer) {form 2} → p53 (tetramer) {form 1}
Takes place in: nucleus
Positive regulators: the process DNA damage
Where:
  p53 (tetramer) {form 1} = complex of 4 p53 (TP53) {O-phospho-L-serine at 15, O-phospho-L-serine at 392}
PMID: 11279192
Leads to: step 14

14. Gene expression
Product: APC
Positive regulators: p53 (tetramer) {form 1} [nucleus] | SP1 [nucleus]
Inhibited by: p53 (tetramer) {form 2} [nucleus]
PMID: 11279192

15. Complex assembly
Reaction: 4 CARM1 + p53 (tetramer) {form 2} [nucleus] + 4 PRMT1 + 4 Cbp/p300 [nucleus] → p53/Cbp/p300/CARM1/PRMT1 (tetramer) [nucleus]
Where:
  p53/Cbp/p300/CARM1/PRMT1 (tetramer) = complex of 4 p53 (TP53), 4 CARM1, 4 PRMT1, 4 Cbp/p300
PMID: 15186775
Leads to: step 16

16. Gene expression
Product: GADD45A
Positive regulators: the process Ultraviolet Radiation | GCN5-L/ADA2B/TAF9 [nucleus] | p53/Cbp/p300/CARM1/PRMT1 (tetramer) [nucleus]
PMID: 18250150, 15186775

17. Complex assembly
Reaction: p53 (tetramer) {form 2} [nucleus] + Drosha/DGCR8/p68 helicase → p53 (tetramer)/Drosha/DGCR8/p68 helicase [nucleus]
Positive regulators: the process DNA damage
Where:
  Drosha/DGCR8/p68 helicase = complex of DGCR8, DROSHA, p68 (DDX5)
  p53 (tetramer)/Drosha/DGCR8/p68 helicase = complex of DGCR8, 4 p53 (TP53), DROSHA, p68 (DDX5)
PMID: 19626115
Leads to: primary microRNA processing

18. Complex assembly
Reaction: p53 (tetramer) {form 2} + NF-Y → p53 (tetramer)/NF-Y
Takes place in: nucleus
Where:
  NF-Y = complex of NFYA, NFYB, NFYC
  p53 (tetramer)/NF-Y = complex of 4 p53 (TP53), NFYA, NFYB, NFYC
PMID: 15831478
Leads to: G2/M transition DNA damage checkpoint

19. Gene expression
Product: Osteopontin (SPP1)
Positive regulators: p53 (tetramer) {form 2} [nucleus]
PMID: 11807984

20. Gene expression
Product: BNIP3L
Positive regulators: the process response to hypoxia | p53 (tetramer) {form 2} [nucleus] | Cbp/p300 [nucleus]
PMID: 15607964

21. Gene expression
Product: p53 (TP53)
Positive regulators: the process positive regulation of NF-kappaB transcription factor activity | p53 (tetramer) {form 2} [nucleus]
PMID: 11032029

22. Gene expression
Product: AMID (AIFM2)
Positive regulators: p53 (tetramer) {form 2} [nucleus]
PMID: 15273740

23. Gene expression
Product: S100A2
Positive regulators: the process DNA damage | p53 (tetramer) {form 2} [nucleus]
PMID: 10094469

24. Gene expression
Product: TRAILR4 (TNFRSF10D)
Positive regulators: the process DNA damage | p53 (tetramer) {form 2} [nucleus]
PMID: 16230375

25. Gene expression
Product: PERP
Positive regulators: the process apoptosis | p53 (tetramer) {form 2} [nucleus]
PMID: 14707288

26. Gene expression
Product: PPM1J
Positive regulators: the process DNA damage | p53 (tetramer) {form 2} [nucleus]
PMID: 16260627

27. Gene expression
Product: Caspase 1 (CASP1)
Positive regulators: the process DNA damage | p53 (tetramer) {form 2} [nucleus]
PMID: 11278253

28. Gene expression
Product: TSC2
Positive regulators: the process response to stress | p53 (tetramer) {form 2} [nucleus]
PMID: 17409411

29. Gene expression
Product: NDRG1
Positive regulators: the process DNA damage | p53 (tetramer) {form 2} [nucleus]
PMID: 15377670

30. Gene expression
Product: TRAILR2 (TNFRSF10B)
Positive regulators: the process DNA damage | p53 (tetramer) {form 2} [nucleus]
PMID: 15289308, 10777207

31. Gene expression
Product: CSPG2 (VCAN)
Positive regulators: p53 (tetramer) {form 2} [nucleus]
PMID: 12438652

32. Gene expression
Product: SCN3B
Positive regulators: the process DNA damage | p53 (tetramer) {form 2} [nucleus]
PMID: 15334053

33. Gene expression
Product: p53DINP1 (TP53INP1)
Positive regulators: the process DNA damage | p53 (tetramer) {form 2} [nucleus]
PMID: 11511362

34. Gene expression
Product: P73 (TP73)
Positive regulators: the process DNA damage | p53 (tetramer) {form 2} [nucleus]
PMID: 11314010

35. Gene expression
Product: PIG3 (TP53I3)
Positive regulators: p53 (tetramer) {form 10} [nucleus] | ASPP | CSE1L [nucleus]
Where:
  p53 (tetramer) {form 10} = complex of 4 p53 (TP53) {N-acetylated L-lysine at 120, N-acetylated L-lysine at 164, N-acetylated L-lysine at 370, methylated L-lysine at 372, N-acetylated L-lysine at 373, N-acetylated L-lysine at 381, N-acetylated L-lysine at 382, N-acetylated L-lysine at 386}
PMID: 18485870, 17719542, 11919562, 11684014

36. Gene expression
Product: BLIMP1 (PRDM1)
Positive regulators: p53 (tetramer) {form 2} [nucleus]
PMID: 17264218

37. Gene expression
Product: PTEN
Positive regulators: the process response to stress | p53 (tetramer) {form 2} [nucleus]
PMID: 17409411, 11545734

38. Gene expression
Product: EGFR
Positive regulators: p53 (tetramer) {form 2} [nucleus]
PMID: 8887630

39. Gene expression
Product: MET
Positive regulators: the process Ultraviolet Radiation | p53 (tetramer) {form 2} [nucleus]
PMID: 9920903

40. Gene expression
Product: fractalkine (CX3CL1)
Positive regulators: the process DNA damage | p53 (tetramer) {form 2} [nucleus]
PMID: 10919640

41. Gene expression
Product: TRAILR3 (TNFRSF10C)
Positive regulators: p53 (tetramer) {form 2} [nucleus]
PMID: 16230375

42. Gene expression
Product: MMP2
Positive regulators: the process DNA damage | p53 (tetramer) {form 2} [nucleus]
PMID: 9343394

43. Gene expression
Product: BCL6
Positive regulators: the process DNA damage | p53 (tetramer) {form 2} [nucleus]
PMID: 16249378

44. Gene expression
Product: COL18A1
Positive regulators: p53 (tetramer) {form 2} [nucleus]
PMID: 15958553

45. Gene expression
Product: p53CSV (TRIAP1)
Positive regulators: p53 (tetramer) {form 2} [nucleus]
Inhibited by: the process DNA damage
PMID: 15735003

46. Gene expression
Product: VDR
Positive regulators: p53 (tetramer) {form 2} [nucleus]
PMID: 16651407

47. Gene expression
Product: TSAP6 (STEAP3)
Positive regulators: p53 (tetramer) {form 2} [nucleus]
PMID: 12606722

48. Gene expression
Product: KAI1 (CD82)
Positive regulators: p53 (tetramer) {form 2} [nucleus]
PMID: 9736732

49. Gene expression
Product: ATF3
Positive regulators: the process Ultraviolet Radiation | p53 (tetramer) {form 2} [nucleus]
PMID: 12372430

50. Gene expression
Product: MLH1
Positive regulators: the process DNA damage | p53 (tetramer) {form 2} [nucleus]
PMID: 15781865

51. Gene expression
Product: IPAF (NLRC4)
Positive regulators: the process DNA damage | p53 (tetramer) {form 2} [nucleus]
PMID: 15580302

52. Gene expression
Product: IGFBP3
Positive regulators: the process DNA damage | p53 (tetramer) {form 2} [nucleus]
PMID: 7566179

53. Gene expression
Product: maspin (SERPINB5)
Positive regulators: the process DNA damage | p53 (tetramer) {form 2} [nucleus]
PMID: 10692390

54. Gene expression
Product: TGFA
Positive regulators: p53 (tetramer) {form 2} [nucleus]
PMID: 7651386

55. Gene expression
Product: DKK1
Positive regulators: p53 (tetramer) {form 2} [nucleus]
Inhibited by: HDAC2 [nucleus]
PMID: 11840333, 10777218, 17409421

56. Gene expression
Product: PTGFB (GDF15)
Positive regulators: the process DNA damage | p53 (tetramer) {form 2} [nucleus]
PMID: 10618379

57. Gene expression
Product: MIR34A
Positive regulators: the process DNA damage | p53 (tetramer) {form 2} [nucleus]
PMID: 17554199

58. Gene expression
Product: HGF
Positive regulators: p53 (tetramer) {form 2} [nucleus]
PMID: 9023107

59. Gene expression
Product: HTT
Positive regulators: the process response to stress | p53 (tetramer) {form 2} [nucleus]
PMID: 16278683

60. Gene expression
Product: MCG10 (PCBP4)
Positive regulators: the process DNA damage | p53 (tetramer) {form 2} [nucleus]
PMID: 10891498

61. Gene expression
Product: Caspase 10 (CASP10)
Positive regulators: the process DNA damage | p53 (tetramer) {form 2} [nucleus]
PMID: 14688482

62. Gene expression
Product: TAP1
Positive regulators: the process DNA damage | p53 (tetramer) {form 2} [nucleus]
PMID: 10618714, 12857899

63. Gene expression
Product: PRKAB1
Positive regulators: the process Ionizing Radiation | p53 (tetramer) {form 2} [nucleus]
PMID: 16140933, 17409411

64. Gene expression
Product: p21CIP1 (CDKN1A)
Positive regulators: GCN5-L/ADA2B/TAF9 [nucleus] | POU4F1 [nucleus] | HZF (ZNF385A) [nucleus] | BRG1 (SMARCA4) | p53 (tetramer) {form 3} [nucleus]
Inhibited by: p53 (tetramer) {form 8} [nucleus] | HDAC2 [nucleus]
Where:
  p53 (tetramer) {form 3} = complex of 4 p53 (TP53) {ubiquitinylated lysine at 320}
PMID: 17110336, 7796420, 17719541, 18250150, 17409421, 17938176, 17707234

65. Gene expression
Product: MKP1 (DUSP1)
Positive regulators: p53 (tetramer) {form 2} [nucleus]
PMID: 12890671

66. Gene expression
Product: RB1
Positive regulators: p53 (tetramer) {form 2} [nucleus]
PMID: 8119988

67. Gene expression
Product: GPX1
Positive regulators: the process Ionizing Radiation | p53 (tetramer) {form 2} [nucleus]
PMID: 16140933

68. Gene expression
Product: FDXR
Positive regulators: the process DNA damage | p53 (tetramer) {form 2} [nucleus]
Inhibited by: HDAC2 [nucleus]
PMID: 12370809, 17409421

69. Gene expression
Product: Caspase 6 (CASP6)
Positive regulators: the process DNA damage | p53 (tetramer) {form 2} [nucleus]
PMID: 12089322

70. Gene expression
Product: TIGAR
Positive regulators: the process Ionizing Radiation | p53 (tetramer) {form 2} [nucleus]
PMID: 16140933

71. Gene expression
Product: Cyclin K (CCNK)
Positive regulators: the process DNA damage | p53 (tetramer) {form 2} [nucleus]
PMID: 11988847

72. Gene expression
Product: MSH2
Positive regulators: p53 (tetramer) {form 2} [nucleus] | Jun {O-phospho-L-serine at 63, O-phospho-L-serine at 73} [nucleus]
PMID: 10984493, 11350971

73. Gene expression
Product: PIRH2 (RCHY1)
Positive regulators: the process DNA damage | p53 (tetramer) {form 2} [nucleus]
PMID: 12654245

74. Gene expression
Product: PLK3
Positive regulators: the process Ionizing Radiation | p53 (tetramer) {form 2} [nucleus]
PMID: 16140933

75. Gene expression
Product: TRAILR1 (TNFRSF10A)
Positive regulators: the process DNA damage | p53 (tetramer) {form 2} [nucleus]
PMID: 15289308

76. Gene expression
Product: DUSP5
Positive regulators: the process DNA damage | p53 (tetramer) {form 2} [nucleus]
PMID: 12944906

77. Gene expression
Product: IRF5
Positive regulators: the process DNA damage | p53 (tetramer) {form 2} [nucleus]
PMID: 11973653

78. Gene expression
Product: Cathepsin D (CTSD)
Positive regulators: the process DNA damage | p53 (tetramer) {form 2} [nucleus]
PMID: 9619826

79. Gene expression
Product: FAS
Positive regulators: the process DNA damage | p53 (tetramer) {form 2} [nucleus]
PMID: 9841917

80. Gene expression
Product: COP1
Positive regulators: p53 (tetramer) {form 2} [nucleus]
PMID: 15103385

81. Gene expression
Product: P53R2 (RRM2B)
Positive regulators: the process DNA damage | p53 (tetramer) {form 2} [nucleus] | CSE1L [nucleus]
PMID: 17719542, 10716435

82. Gene expression
Product: TYRP1
Positive regulators: p53 (tetramer) {form 2} [nucleus]
PMID: 10640990

83. Gene expression
Product: LIF
Positive regulators: the process female pregnancy | E2 | p53 (tetramer) {form 2} [nucleus]
PMID: 18046411

84. Gene expression
Product: APAF-1 (APAF1)
Positive regulators: the process DNA damage | p53 (tetramer) {form 2} [nucleus]
PMID: 11559530

85. Gene expression
Product: ARID3A
Positive regulators: the process DNA damage | p53 (tetramer) {form 2} [nucleus]
PMID: 12692263

86. Gene expression
Product: PA26 (SESN1)
Positive regulators: the process DNA damage | p53 (tetramer) {form 2} [nucleus]
PMID: 9926927

87. Gene expression
Product: BID
Positive regulators: the process DNA damage | p53 (tetramer) {form 2} [nucleus]
PMID: 12402042

88. Gene expression
Product: p21CIP1 (CDKN1A)
Positive regulators: HZF (ZNF385A) [nucleus] | BRG1 (SMARCA4) | POU4F1 [nucleus] | GCN5-L/ADA2B/TAF9 [nucleus] | p53 (tetramer) {form 7} [nucleus]
Inhibited by: p53 (tetramer) {form 8} [nucleus] | HDAC2 [nucleus]
PMID: 7796420, 17719541, 19011621, 18250150, 17409421, 17938176, 17707234

89. Gene expression
Product: EPHA2
Positive regulators: the process DNA damage | p53 (tetramer) {form 2} [nucleus]
PMID: 11641774

90. Gene expression
Product: ASC (PYCARD)
Positive regulators: the process DNA damage | p53 (tetramer) {form 2} [nucleus]
PMID: 14730312

91. Gene expression
Product: p21CIP1 (CDKN1A)
Positive regulators: p53 (tetramer) {form 10} [nucleus] | GCN5-L/ADA2B/TAF9 [nucleus] | POU4F1 [nucleus] | HZF (ZNF385A) [nucleus] | BRG1 (SMARCA4)
Inhibited by: HDAC2 [nucleus] | p53 (tetramer) {form 8} [nucleus]
PMID: 18485870, 7796420, 17719541, 18250150, 17409421, 17938176, 17707234

92. Gene expression
Product: p53RFP (RNF144B)
Positive regulators: the process DNA damage | p53 (tetramer) {form 2} [nucleus]
PMID: 12853982

93. Gene expression
Product: NOXA (PMAIP1)
Positive regulators: p53 (tetramer) {form 2} [nucleus]
Inhibited by: POU4F1 [nucleus]
PMID: 15598651

94. Gene expression
Product: REDD1 (DDIT4)
Positive regulators: the process DNA damage | p53 (tetramer) {form 2} [nucleus]
PMID: 12453409

95. Gene expression
Product: PCNA
Positive regulators: the process DNA damage | p53 (tetramer) {form 2} [nucleus]
PMID: 8570655

96. Gene expression
Product: DDB2
Positive regulators: the process Ultraviolet Radiation | p53 (tetramer) {form 2} [nucleus]
PMID: 11971958

97. Gene expression
Product: AFP
Positive regulators: FOXA1 [nucleus]
Inhibited by: the process response to hypoxia | p53 (tetramer) {form 2} [nucleus]
PMID: 9891062

98. Gene expression
Product: BK2 (BDKRB2)
Positive regulators: p53 (tetramer) {form 2} [nucleus] | Cbp/p300 [nucleus]
PMID: 10748162

99. Gene expression
Product: PIDD (PIDD1)
Positive regulators: the process Ionizing Radiation | p53 (tetramer) {form 2} [nucleus]
PMID: 10973264

100. Gene expression
Product: SAP (SH2D1A)
Positive regulators: the process Lymphoid Tissue | the process DNA damage | p53 (tetramer) {form 2} [nucleus]
PMID: 15378026

101. Gene expression
Product: BCLG (BCL2L14)
Positive regulators: p53 (tetramer) {form 2} [nucleus]
PMID: 15958553

102. Gene expression
Product: RPS27L
Positive regulators: the process DNA damage | p53 (tetramer) {form 2} [nucleus]
PMID: 16260627

103. Gene expression
Product: Cyclin G1 (CCNG1)
Positive regulators: p53 (tetramer) {form 3} [nucleus]
PMID: 17110336

104. Gene expression
Product: PAI-1 (SERPINE1)
Positive regulators: p53 (tetramer) {form 2} [nucleus]
PMID: 7479001

105. Gene expression
Product: BTG2
Positive regulators: p53 (tetramer) {form 2} [nucleus]
PMID: 11814693

106. Gene expression
Product: RGC32 (RGCC)
Positive regulators: the process DNA damage | p53 (tetramer) {form 2} [nucleus]
PMID: 17146433

107. Gene expression
Product: HSP70-1A
Positive regulators: CBF (CEBPZ)
Inhibited by: p53 (tetramer) {form 2} [nucleus]
PMID: 8418500

108. Gene expression
Product: HIC1
Positive regulators: p53 (tetramer) {form 2} [nucleus]
Inhibited by: the process DNA methylation
PMID: 16301995

109. Gene expression
Product: 14-3-3 S (SFN)
Positive regulators: the process DNA damage | p53 (tetramer) {form 2} [nucleus] | HZF (ZNF385A) [nucleus]
PMID: 9659898, 17719541

110. Gene expression
Product: p63 (TP63)
Positive regulators: p53 (tetramer) {form 2} [nucleus]
Inhibited by: the process DNA damage | DeltaNp63 alpha (TP63)
PMID: 14576823

111. Gene expression
Product: BCL2
Positive regulators: POU4F1 [nucleus]
Inhibited by: p53 (tetramer) {form 2} [nucleus]
PMID: 10329733

112. Gene expression
Product: MDM2
Positive regulators: the process Ionizing Radiation | p53 (tetramer) {form 2} [nucleus] | TRRAP [nucleus]
Inhibited by: HDAC2 [nucleus]
PMID: 7651818, 8319905, 17409421, 12138177

113. Gene expression
Product: MAP4K4
Positive regulators: p53 (tetramer) {form 2} [nucleus]
PMID: 15958553

114. Gene expression
Product: PMS2
Positive regulators: the process DNA damage | p53 (tetramer) {form 2} [nucleus]
PMID: 15781865

115. Gene expression
Product: Caveolin-1 (CAV1)
Positive regulators: p53 (tetramer) {form 2} [nucleus] | SP1 [nucleus] | E2F1-3/DP
Where:
  E2F1-3/DP = complex of E2F1-3, DP1 (TFDP1)
  E2F1-3 = any of E2F3, E2F2, E2F1
PMID: 10684646

116. Gene expression
Product: ET2 (EDN2)
Positive regulators: the process DNA damage | p53 (tetramer) {form 2} [nucleus]
PMID: 16260627

117. Gene expression
Product: PML
Positive regulators: p53 (tetramer) {form 2} [nucleus]
PMID: 14992722

Genes (138): AFP, AIFM2, APAF1, APC, ARID3A, ATF3, BAK1, BAX, BBC3, BCL2, BCL2A1, BCL2L1, BCL2L14, BCL2L2, BCL6, BDKRB2, BID, BNIP3L, BTG2, CARM1, CASP1, CASP10, CASP6, CAV1, CCNB1, CCNG1, CCNK, CD82, CDKN1A, CEBPZ, COL18A1, COP1, CREBBP, CSE1L, CTSD, CX3CL1, DDB2, DDIT4, DDX5, DGCR8, DKK1, DROSHA, DUSP1, DUSP5, E2F1, E2F2, E2F3, EDN2, EGFR, EP300, EPHA2, FAS, FDXR, FOXA1, GADD45A, GDF15, GPX1, HDAC2, HGF, HIC1, HTT, IGFBP3, IRF5, JMY, JUN, KAT2A, LIF, MAP4K4, MCL1, MDM2, MET, MLH1, MMP2, MSH2, NDRG1, NFYA, NFYB, NFYC, NLRC4, P08107, PCBP4, PCNA, PERP, PIDD1, PLK3, PMAIP1, PML, PMS2, POU4F1, POU4F2, PPM1J, PPP1R13B, PRDM1, PRKAB1, PRMT1, PTEN, PYCARD, RB1, RCHY1, RGCC, RNF144B, RPS27L, RRM2B, S100A2, SCN3B, SERPINB5, SERPINE1, SESN1, SFN, SH2D1A, SMARCA4, SNAI2, SP1, SPP1, STEAP3, TADA2B, TAF9, TAP1, TFDP1, TGFA, TIGAR, TNFRSF10A, TNFRSF10B, TNFRSF10C, TNFRSF10D, TP53, TP53BP2, TP53I3, TP53INP1, TP63, TP73, TRIAP1, TRRAP, TSC2, TYRP1, VCAN, VDR, ZNF385A

Pathway: Direct p53 effectors
NCI-Nature Pathway Interaction Database p53downstreampathway

Outcomes:
- G2/M transition DNA damage checkpoint: positive regulators: p53 (tetramer)/NF-Y
- activation of caspase activity by cytochrome c: positive regulators: BAX {active}
- activation of caspase activity by cytochrome c: positive regulators: BAK/FOXC1
- primary microRNA processing: positive regulators: p53 (tetramer)/Drosha/DGCR8/p68 helicase